Reaction: NADH (MNXM10) + H(+) (MNXM1) + indole-3-acetaldehyde (MNXM518) = indole-3-ethanol (MNXM1686) + NAD(+) (MNXM8)
Mass and charge balanced.
Compounds:
- NADH (MNXM10; chebi:57945), C21H27N7O14P2, charge -2, SMILES NC(=O)C1=CN([C@@H]2O[C@H](COP(=O)([O-])OP(=O)([O-])OC[C@H]3O[C@@H](N4C=NC5=C4N=CN=C5N)[C@H](O)[C@@H]3O)[C@@H](O)[C@H]2O)C=CC1
- H(+) (MNXM1; mnx:PROTON), H, charge 1, SMILES [H+]
- indole-3-acetaldehyde (MNXM518; chebi:18086), C10H9NO, charge 0, SMILES O=CCC1=CNC2=C1C=CC=C2
- indole-3-ethanol (MNXM1686; chebi:17890), C10H11NO, charge 0, SMILES OCCC1=CNC2=C1C=CC=C2
- NAD(+) (MNXM8; chebi:57540), C21H26N7O14P2, charge -1, SMILES NC(=O)C1=CC=C[N+]([C@@H]2O[C@H](COP(=O)([O-])OP(=O)([O-])OC[C@H]3O[C@@H](N4C=NC5=C4N=CN=C5N)[C@H](O)[C@@H]3O)[C@@H](O)[C@H]2O)=C1

The same reaction in each source database:
- BiGG: Nicotinamide adenine dinucleotide + Indole 3 ethanol C10H11NO = H+ + Nicotinamide adenine dinucleotide - reduced + Indole 3 acetaldehyde C10H9NO
- BiGG: Indole 3 ethanol C10H11NO + Nicotinamide adenine dinucleotide = H+ + Indole 3 acetaldehyde C10H9NO + Nicotinamide adenine dinucleotide - reduced
- KEGG: Indole-3-ethanol + NAD+ <=> Indole-3-acetaldehyde + NADH + H+
- MetaCyc: (indol-3-yl)ethanol + NAD+ <= H+ + NADH + (indol-3-yl)acetaldehyde
- Rhea: indole-3-ethanol + NAD(+) = indole-3-acetaldehyde + NADH + H(+)
- SABIO-RK: NAD+ + Indole-3-ethanol = NADH + H+ + Indole-3-acetaldehyde
- ModelSEED: NAD + Tryptophol = NADH + H+ + Indoleacetaldehyde

Names: Aldehyde dehydrogenase tryptophol NAD; Aldehyde dehydrogenase tryptophol NAD mitochondrial; indole-3-ethanol:NAD+ oxidoreductase; (indol-3-yl)ethanol:NAD+ oxidoreductase; R02679; aldehyde dehydrogenase (tryptophol, NAD); indole-3-acetaldehyde reductase (NADH); indoleacetaldehyde reductase; 1.1.1.190-RXN.m; alcohol dehydrogenase
EC numbers: 1.1.1.1 (alcohol dehydrogenase); 1.1.1.190 (indole-3-acetaldehyde reductase (NADH))
Source identifiers: BiGG ALCD26xi, BiGG ALCD26xim, KEGG R02679, MetaCyc 1.1.1.190-RXN, Rhea 14873, SABIO-RK 2574, ModelSEED rxn01938, ModelSEED rxn16863
MetaNetX MNXR95724
